Nitrate reduction (assimilation) in Pinus sylvestris (Scotch pine)

Class: Nitrogen metabolism

Member: Ferredoxin--nitrite reductase, chloroplastic, gene NIR, UniProt Q43090, EC 1.7.7.1
  6 oxidized [2Fe-2S]-[ferredoxin] + NH4(+) + 2 H2O = nitrite + 6 reduced [2Fe-2S]-[ferredoxin] + 8 H(+) [RHEA:18041]
  Cofactors: siroheme, [4Fe-4S] cluster
  Location: Plastid, chloroplast
